# transmembrane protein 214
KEGG ortholog K28437
Symbol: TMEM214

[Genes in model organisms]
- Homo sapiens (human): TMEM214
- Drosophila melanogaster (fruit fly): Tmem214
- Rattus norvegicus (rat): Tmem214
